Dolichol-phosphate mannose (DPM) synthase

Organism: Homo sapiens

Subunits:
Dolichol-phosphate mannosyltransferase subunit 1 (DPM1, UniProt O60762), EC 2.4.1.83. Transfers mannose from GDP-mannose to dolichol monophosphate to form dolichol phosphate mannose (Dol-P-Man) which is the mannosyl donor in pathways leading to N-glycosylation, glycosyl phosphatidylinositol membrane anchoring, and O-mannosylation of proteins; catalytic subunit of the dolichol-phosphate mannose (DPM) synthase complex.
Dolichol phosphate-mannose biosynthesis regulatory protein (DPM2, UniProt O94777). Regulates the biosynthesis of dolichol phosphate-mannose. Essential for the ER localization and stable expression of DPM1.
Dolichol-phosphate mannosyltransferase subunit 3 (DPM3, UniProt Q9P2X0). Stabilizer subunit of the dolichol-phosphate-mannose synthase complex.